Reaction: glycine betaine [side 1] = glycine betaine [side 2]
Mass and charge balanced. Transport between compartments.
Compounds:
- glycine betaine (MNXM289; chebi:17750), C5H11NO2, charge 0, SMILES C[N+](C)(C)CC(=O)[O-]

The same reaction in each source database:
- BiGG: Glycine betaine [model boundary] = Glycine betaine [extracellular]
- BiGG: Glycine betaine [periplasm] = Glycine betaine [extracellular]
- BiGG: Glycine betaine [cytosol] = Glycine betaine [mitochondrion]
- MetaCyc: glycine betaine [outside] <=> glycine betaine [inside]
- Rhea: glycine betaine(in) = glycine betaine(out)
- SABIO-RK: Betaine [inside] <=> Betaine [outside]
- ModelSEED: BET [inside] = BET [outside]
- ModelSEED: BET [outside] = BET [inside]
- VMH: glycine betaine [extracellular] => glycine betaine [periplasm]
- VMH: glycine betaine [mitochondrion] => glycine betaine [cytosol]

Names: Glycine betaine exchange; Glycine betaine transport via diffusion (extracellular to periplasm); Glycine betaine transport via diffusion (mitochondria to cytosol); GLYBtex; Glycine betaine transport via diffusion; TRANS-RXN0-490.ce; transport of betaine (passive)

Source identifiers: BiGG EX_glyb_e, BiGG GLYBtex, BiGG GLYBtm, MetaCyc TRANS-RXN0-490, Rhea 28943, SABIO-RK 11693, ModelSEED rxn08639, ModelSEED rxn12430, VMH GLYBtex, VMH GLYBtm
MetaNetX MNXR100317
